# hcmv-miR-UL112-3p

Organism: Human cytomegalovirus
Source: miRTarBase
Content: experimentally tested microRNA to target interactions; genes are those of the organism named

Repressed targets with strong evidence (1):
- UL123 (regulatory protein IE1): Luciferase reporter assay; PMID 17983268
